Organism: Homo sapiens
Source: DisGeNet, disease

Members (2):
1. NPM1, TYK2

Category: Primary Cutaneous Anaplastic Large Cell Lymphoma